Reaction class: C1b-C1c:*-O1a:C1c+C5a-C1c+C5a
KEGG reaction class RC01897 (atom-type changes at the reaction centre, the different atoms and the matched atoms)

[Substrate-product pairs]
* Phytanoyl-CoA / 2-Hydroxyphytanoyl-CoA
* L-Asparagine / (2S,3S)-3-Hydroxyasparagine

[Reactions]
* Phytanoyl-CoA + 2-Oxoglutarate + Oxygen <=> 2-Hydroxyphytanoyl-CoA + Succinate + CO2 (R05722)
* L-Asparagine + 2-Oxoglutarate + Oxygen <=> (2S,3S)-3-Hydroxyasparagine + Succinate + CO2 (R10446)
